Reaction catalysed:
- NADH + ATP = ADP + NADPH + H(+)
Rhea reactions: NADH + ATP = ADP + NADPH + H(+) (RHEA:12260)
Cofactors recorded on its proteins: Mg(2+) (1), Mn(2+) (1), Co(2+) (1), Ca(2+) (1)

Swiss-Prot proteins (6 in 4 organisms):
- Arabidopsis thaliana (Mouse-ear cress): NADK3 (Q500Y9), NADK1 (Q56YN3)
- Oryza sativa subsp. japonica (Rice): Os09g0345700 (Q6EQG2)
- Saccharomyces cerevisiae (strain ATCC 204508 / S288c) (Baker's yeast): POS5 (Q06892), YEF1 (P32622)
- Schizosaccharomyces pombe (strain 972 / ATCC 24843) (Fission yeast): pos5 (Q9UT98)

This is EC 2.7.1.86, NADH kinase.
Class: Transferases (EC 2.-.-.-) > Transferring phosphorus-containing groups (EC 2.7.-.-) > Phosphotransferases with an alcohol group as acceptor (EC 2.7.1.-)
Comments:
- CTP, ITP, UTP and GTP can also act as phosphate donors (in decreasing order of activity).
- Specific for NADH.
- Activated by acetate.
- Formerly EC 2.7.1.96.
